UDP-galacturonate decarboxylase
Rhea reaction RHEA:19725

Enzyme classification: EC 4.1.1.67, UDP-galacturonate decarboxylase
Equation: UDP-alpha-D-galacturonate + H(+) = UDP-beta-L-arabinopyranose + CO2
Left side:
- UDP-alpha-D-galacturonate [UDP-α-D-galacturonate(3−)]: CHEBI:57635; formula C15H19N2O18P2, charge -3; SMILES O=C([O-])[C@H]1O[C@H](OP(=O)([O-])OP(=O)([O-])OC[C@H]2O[C@@H](n3ccc(=O)[nH]c3=O)[C@H](O)[C@@H]2O)[C@H](O)[C@@H](O)[C@H]1O
- H(+) [hydron]: CHEBI:15378; formula H, charge 1; SMILES [H+]
Right side:
- UDP-beta-L-arabinopyranose [UDP-β-L-arabinopyranose(2−)]: CHEBI:61457; formula C14H20N2O16P2, charge -2; SMILES O=c1ccn([C@@H]2O[C@H](COP(=O)([O-])OP(=O)([O-])O[C@H]3OC[C@H](O)[C@H](O)[C@H]3O)[C@@H](O)[C@H]2O)c(=O)[nH]1
- CO2 [carbon dioxide]: CHEBI:16526; formula CO2, charge 0; SMILES O=C=O
Reaction SMILES (left to right): O=C1C=CN([C@@H]2O[C@H](COP(=O)([O-])OP(=O)([O-])O[C@H]3O[C@H](C(=O)[O-])[C@H](O)[C@H](O)[C@H]3O)[C@@H](O)[C@H]2O)C(=O)N1.[H+]>>O=C1C=CN([C@@H]2O[C@H](COP(=O)([O-])OP(=O)([O-])O[C@H]3OC[C@H](O)[C@H](O)[C@H]3O)[C@@H](O)[C@H]2O)C(=O)N1.O=C=O
Status: approved, chemically balanced.
Gene Ontology function: GO:0050374 UDP-galacturonate decarboxylase activity
Cross-references: MetaCyc UDP-GALACTURONATE-DECARBOXYLASE-RXN; KEGG R02636
Comment: Published in: Fan, D.-F. and Feingold, D.S. UDPgalacturonic acid decarboxylase from Ampullariella digitata. Methods Enzymol. 28B (1972) 438–439.
